Reaction: UDP (MNXM1102128) + kaempferide 3-O-glucoside (MNXM114521) + H(+) (MNXM1) = UDP-alpha-D-glucose (MNXM1364019) + kaempferide (MNXM4628)
Mass and charge balanced.
Compounds:
- UDP (MNXM1102128; chebi:58223), C9H11N2O12P2, charge -3, SMILES O=C1C=CN([C@@H]2O[C@H](COP(=O)([O-])OP(=O)([O-])[O-])[C@@H](O)[C@H]2O)C(=O)N1
- kaempferide 3-O-glucoside (MNXM114521; metacycM:CPD-14961), C22H21O11, charge -1, SMILES COC1=CC=C(C2=C(O[C@@H]3O[C@H](CO)[C@@H](O)[C@H](O)[C@H]3O)C(=O)C3=C(O)C=C([O-])C=C3O2)C=C1
- H(+) (MNXM1; mnx:PROTON), H, charge 1, SMILES [H+]
- UDP-alpha-D-glucose (MNXM1364019; chebi:58885), C15H22N2O17P2, charge -2, SMILES O=C1C=CN([C@@H]2O[C@H](COP(=O)([O-])OP(=O)([O-])O[C@H]3O[C@H](CO)[C@@H](O)[C@H](O)[C@H]3O)[C@@H](O)[C@H]2O)C(=O)N1
- kaempferide (MNXM4628; chebi:58925), C16H11O6, charge -1, SMILES COC1=CC=C(C2=C([O-])C(=O)C3=C(C=C(O)C=C3O)O2)C=C1

The same reaction in each source database:
- MetaCyc: UDP-alpha-D-glucose + kaempferide => kaempferide 3-O-glucoside + UDP + H+
- ModelSEED: UDP-glucose + Kaempferide = UDP + kaempferide 3-O-glucoside

Names: kaempferide 3-O-glucosyltransferase
EC numbers: 2.4.1
Source identifiers: MetaCyc RXN-13941, ModelSEED rxn40827
MetaNetX MNXR143901
